Organism: Homo sapiens

Regulation collected from pathway and interaction resources:
1. UBE2N (Ubiquitin-conjugating enzyme E2 N) activates [this gene product] [HINT, Lit-BM-17, Wang; PMID 16215985, 18678647, 22589545, 22814251, 25909880, 26285145, 26903517, 27909234, 28244869, 29523790, 31048496, 31792955, 19549727, 20023648, 21911360, 23255131, 24732096]
2. MDC1 (Mediator of DNA damage checkpoint protein 1) activates [this gene product] [BioGRID, HINT, HPRD, IntAct, Lit-BM-17, SIGNOR, SPIKE, Wang; PMID 18001825, 18001824, 18006705, 24240613, 25512560, 18678647, 18082599]
3. HERC2 (E3 ubiquitin-protein ligase HERC2) activates [this gene product] [HINT, Lit-BM-17, SPIKE; PMID 22814251, 26503038, 20023648, 22508508, 25305019]
4. BIRC6+RPS27A complex activates [this gene product] [SIGNOR; PMID 34199813]
5. BIRC6+UBA52 complex activates [this gene product] [SIGNOR; PMID 34199813]
6. BIRC6+UBB complex activates [this gene product] [SIGNOR; PMID 34199813]
7. BIRC6+UBC complex activates [this gene product] [SIGNOR; PMID 34199813]
8. H2AX+MDC1 complex activates [this gene product] [SPIKE; PMID 18001824]
9. RPS27A+UBE2A complex activates [this gene product] [SIGNOR; PMID 34199813]
10. RPS27A+UBE2B complex activates [this gene product] [SIGNOR; PMID 34199813]
11. RPS27A+UBE2C complex activates [this gene product] [SIGNOR; PMID 34199813]
12. RPS27A+UBE2D1 complex activates [this gene product] [SIGNOR; PMID 34199813]
13. RPS27A+UBE2D2 complex activates [this gene product] [SIGNOR; PMID 34199813]
14. RPS27A+UBE2D3 complex activates [this gene product] [SIGNOR; PMID 34199813]
15. RPS27A+UBE2D4 complex activates [this gene product] [SIGNOR; PMID 34199813]
16. RPS27A+UBE2E1 complex activates [this gene product] [SIGNOR; PMID 34199813]
17. RPS27A+UBE2E2 complex activates [this gene product] [SIGNOR; PMID 34199813]
18. RPS27A+UBE2E3 complex activates [this gene product] [SIGNOR; PMID 34199813]
19. RPS27A+UBE2G1 complex activates [this gene product] [SIGNOR; PMID 34199813]
20. RPS27A+UBE2G2 complex activates [this gene product] [SIGNOR; PMID 34199813]
21. RPS27A+UBE2H complex activates [this gene product] [SIGNOR; PMID 34199813]
22. RPS27A+UBE2I complex activates [this gene product] [SIGNOR; PMID 34199813]
23. RPS27A+UBE2J1 complex activates [this gene product] [SIGNOR; PMID 34199813]
24. RPS27A+UBE2J2 complex activates [this gene product] [SIGNOR; PMID 34199813]
25. RPS27A+UBE2K complex activates [this gene product] [SIGNOR; PMID 34199813]
26. RPS27A+UBE2L3 complex activates [this gene product] [SIGNOR; PMID 34199813]
27. RPS27A+UBE2L5 complex activates [this gene product] [SIGNOR; PMID 34199813]
28. RPS27A+UBE2L6 complex activates [this gene product] [SIGNOR; PMID 34199813]
29. RPS27A+UBE2M complex activates [this gene product] [SIGNOR; PMID 34199813]
30. RPS27A+UBE2N complex activates [this gene product] [SIGNOR; PMID 34199813]
31. RPS27A+UBE2NL complex activates [this gene product] [SIGNOR; PMID 34199813]
32. RPS27A+UBE2Q1 complex activates [this gene product] [SIGNOR; PMID 34199813]
33. RPS27A+UBE2Q2 complex activates [this gene product] [SIGNOR; PMID 34199813]
34. RPS27A+UBE2R2 complex activates [this gene product] [SIGNOR; PMID 34199813]
35. RPS27A+UBE2S complex activates [this gene product] [SIGNOR; PMID 34199813]
36. RPS27A+UBE2T complex activates [this gene product] [SIGNOR; PMID 34199813]
37. RPS27A+UBE2U complex activates [this gene product] [SIGNOR; PMID 34199813]
38. RPS27A+UBE2V1 complex activates [this gene product] [SIGNOR; PMID 34199813]
39. RPS27A+UBE2V2 complex activates [this gene product] [SIGNOR; PMID 34199813]
40. RPS27A+UBE2W complex activates [this gene product] [SIGNOR; PMID 34199813]
41. RPS27A+UBE2Z complex activates [this gene product] [SIGNOR; PMID 34199813]
42. UBA52+UBE2A complex activates [this gene product] [SIGNOR; PMID 34199813]
43. UBA52+UBE2B complex activates [this gene product] [SIGNOR; PMID 34199813]
44. UBA52+UBE2C complex activates [this gene product] [SIGNOR; PMID 34199813]
45. UBA52+UBE2D1 complex activates [this gene product] [SIGNOR; PMID 34199813]
46. UBA52+UBE2D2 complex activates [this gene product] [SIGNOR; PMID 34199813]
47. UBA52+UBE2D3 complex activates [this gene product] [SIGNOR; PMID 34199813]
48. UBA52+UBE2D4 complex activates [this gene product] [SIGNOR; PMID 34199813]
49. UBA52+UBE2E1 complex activates [this gene product] [SIGNOR; PMID 34199813]
50. UBA52+UBE2E2 complex activates [this gene product] [SIGNOR; PMID 34199813]
51. UBA52+UBE2E3 complex activates [this gene product] [SIGNOR; PMID 34199813]
52. UBA52+UBE2G1 complex activates [this gene product] [SIGNOR; PMID 34199813]
53. UBA52+UBE2G2 complex activates [this gene product] [SIGNOR; PMID 34199813]
54. UBA52+UBE2H complex activates [this gene product] [SIGNOR; PMID 34199813]
55. UBA52+UBE2I complex activates [this gene product] [SIGNOR; PMID 34199813]
56. UBA52+UBE2J1 complex activates [this gene product] [SIGNOR; PMID 34199813]
57. UBA52+UBE2J2 complex activates [this gene product] [SIGNOR; PMID 34199813]
58. UBA52+UBE2K complex activates [this gene product] [SIGNOR; PMID 34199813]
59. UBA52+UBE2L3 complex activates [this gene product] [SIGNOR; PMID 34199813]
60. UBA52+UBE2L5 complex activates [this gene product] [SIGNOR; PMID 34199813]
61. UBA52+UBE2L6 complex activates [this gene product] [SIGNOR; PMID 34199813]
62. UBA52+UBE2M complex activates [this gene product] [SIGNOR; PMID 34199813]
63. UBA52+UBE2N complex activates [this gene product] [SIGNOR; PMID 34199813]
64. UBA52+UBE2NL complex activates [this gene product] [SIGNOR; PMID 34199813]
65. UBA52+UBE2Q1 complex activates [this gene product] [SIGNOR; PMID 34199813]
66. UBA52+UBE2Q2 complex activates [this gene product] [SIGNOR; PMID 34199813]
67. UBA52+UBE2R2 complex activates [this gene product] [SIGNOR; PMID 34199813]
68. UBA52+UBE2S complex activates [this gene product] [SIGNOR; PMID 34199813]
69. UBA52+UBE2T complex activates [this gene product] [SIGNOR; PMID 34199813]
70. UBA52+UBE2U complex activates [this gene product] [SIGNOR; PMID 34199813]
71. UBA52+UBE2V1 complex activates [this gene product] [SIGNOR; PMID 34199813]
72. UBA52+UBE2V2 complex activates [this gene product] [SIGNOR; PMID 34199813]
73. UBA52+UBE2W complex activates [this gene product] [SIGNOR; PMID 34199813]
74. UBA52+UBE2Z complex activates [this gene product] [SIGNOR; PMID 34199813]
75. UBB+UBE2A complex activates [this gene product] [SIGNOR; PMID 34199813]
76. UBB+UBE2B complex activates [this gene product] [SIGNOR; PMID 34199813]
77. UBB+UBE2C complex activates [this gene product] [SIGNOR; PMID 34199813]
78. UBB+UBE2D1 complex activates [this gene product] [SIGNOR; PMID 34199813]
79. UBB+UBE2D2 complex activates [this gene product] [SIGNOR; PMID 34199813]
80. UBB+UBE2D3 complex activates [this gene product] [SIGNOR; PMID 34199813]
81. UBB+UBE2D4 complex activates [this gene product] [SIGNOR; PMID 34199813]
82. UBB+UBE2E1 complex activates [this gene product] [SIGNOR; PMID 34199813]
83. UBB+UBE2E2 complex activates [this gene product] [SIGNOR; PMID 34199813]
84. UBB+UBE2E3 complex activates [this gene product] [SIGNOR; PMID 34199813]
85. UBB+UBE2G1 complex activates [this gene product] [SIGNOR; PMID 34199813]
86. UBB+UBE2G2 complex activates [this gene product] [SIGNOR; PMID 34199813]
87. UBB+UBE2H complex activates [this gene product] [SIGNOR; PMID 34199813]
88. UBB+UBE2I complex activates [this gene product] [SIGNOR; PMID 34199813]
89. UBB+UBE2J1 complex activates [this gene product] [SIGNOR; PMID 34199813]
90. UBB+UBE2J2 complex activates [this gene product] [SIGNOR; PMID 34199813]
91. UBB+UBE2K complex activates [this gene product] [SIGNOR; PMID 34199813]
92. UBB+UBE2L3 complex activates [this gene product] [SIGNOR; PMID 34199813]
93. UBB+UBE2L5 complex activates [this gene product] [SIGNOR; PMID 34199813]
94. UBB+UBE2L6 complex activates [this gene product] [SIGNOR; PMID 34199813]
95. UBB+UBE2M complex activates [this gene product] [SIGNOR; PMID 34199813]
96. UBB+UBE2N complex activates [this gene product] [SIGNOR; PMID 34199813]
97. UBB+UBE2NL complex activates [this gene product] [SIGNOR; PMID 34199813]
98. UBB+UBE2Q1 complex activates [this gene product] [SIGNOR; PMID 34199813]
99. UBB+UBE2Q2 complex activates [this gene product] [SIGNOR; PMID 34199813]
100. UBB+UBE2R2 complex activates [this gene product] [SIGNOR; PMID 34199813]
101. UBB+UBE2S complex activates [this gene product] [SIGNOR; PMID 34199813]
102. UBB+UBE2T complex activates [this gene product] [SIGNOR; PMID 34199813]
103. UBB+UBE2U complex activates [this gene product] [SIGNOR; PMID 34199813]
104. UBB+UBE2V1 complex activates [this gene product] [SIGNOR; PMID 34199813]
105. UBB+UBE2V2 complex activates [this gene product] [SIGNOR; PMID 34199813]
106. UBB+UBE2W complex activates [this gene product] [SIGNOR; PMID 34199813]
107. UBB+UBE2Z complex activates [this gene product] [SIGNOR; PMID 34199813]
108. UBC+UBE2A complex activates [this gene product] [SIGNOR; PMID 34199813]
109. UBC+UBE2B complex activates [this gene product] [SIGNOR; PMID 34199813]
110. UBC+UBE2C complex activates [this gene product] [SIGNOR; PMID 34199813]
111. UBC+UBE2D1 complex activates [this gene product] [SIGNOR; PMID 34199813]
112. UBC+UBE2D2 complex activates [this gene product] [SIGNOR; PMID 34199813]
113. UBC+UBE2D3 complex activates [this gene product] [SIGNOR; PMID 34199813]
114. UBC+UBE2D4 complex activates [this gene product] [SIGNOR; PMID 34199813]
115. UBC+UBE2E1 complex activates [this gene product] [SIGNOR; PMID 34199813]
116. UBC+UBE2E2 complex activates [this gene product] [SIGNOR; PMID 34199813]
117. UBC+UBE2E3 complex activates [this gene product] [SIGNOR; PMID 34199813]
118. UBC+UBE2G1 complex activates [this gene product] [SIGNOR; PMID 34199813]
119. UBC+UBE2G2 complex activates [this gene product] [SIGNOR; PMID 34199813]
120. UBC+UBE2H complex activates [this gene product] [SIGNOR; PMID 34199813]
121. UBC+UBE2I complex activates [this gene product] [SIGNOR; PMID 34199813]
122. UBC+UBE2J1 complex activates [this gene product] [SIGNOR; PMID 34199813]
123. UBC+UBE2J2 complex activates [this gene product] [SIGNOR; PMID 34199813]
124. UBC+UBE2K complex activates [this gene product] [SIGNOR; PMID 34199813]
125. UBC+UBE2L3 complex activates [this gene product] [SIGNOR; PMID 34199813]
126. UBC+UBE2L5 complex activates [this gene product] [SIGNOR; PMID 34199813]
127. UBC+UBE2L6 complex activates [this gene product] [SIGNOR; PMID 34199813]
128. UBC+UBE2M complex activates [this gene product] [SIGNOR; PMID 34199813]
129. UBC+UBE2N complex activates [this gene product] [SIGNOR; PMID 34199813]
130. UBC+UBE2NL complex activates [this gene product] [SIGNOR; PMID 34199813]
131. UBC+UBE2Q1 complex activates [this gene product] [SIGNOR; PMID 34199813]
132. UBC+UBE2Q2 complex activates [this gene product] [SIGNOR; PMID 34199813]
133. UBC+UBE2R2 complex activates [this gene product] [SIGNOR; PMID 34199813]
134. UBC+UBE2S complex activates [this gene product] [SIGNOR; PMID 34199813]
135. UBC+UBE2T complex activates [this gene product] [SIGNOR; PMID 34199813]
136. UBC+UBE2U complex activates [this gene product] [SIGNOR; PMID 34199813]
137. UBC+UBE2V1 complex activates [this gene product] [SIGNOR; PMID 34199813]
138. UBC+UBE2V2 complex activates [this gene product] [SIGNOR; PMID 34199813]
139. UBC+UBE2W complex activates [this gene product] [SIGNOR; PMID 34199813]
140. UBC+UBE2Z complex activates [this gene product] [SIGNOR; PMID 34199813]
141. CHD4 (ATP-dependent chromatin remodeler CHD4) represses transcription of [this gene product] [TRRUST; PMID 22531782]
142. FOXP3 (Forkhead box protein P3) regulates transcription of [this gene product] [HTRIdb; PMID 20554955]
143. hsa-miR-622 targets the mRNA of [this gene product] [miRTarBase; PMID 31709182]
144. hsa-miR-654-5p targets the mRNA of [this gene product] [miRTarBase; PMID 35742854]
145. Small molecules without a cited paper, each acts on [this gene product]: 148124 [CancerDrugsDB]
146. Binding partners, no direction known: CCDC85B [HPRD, SPIKE; PMID 16189514]; CEP44 [HPRD, HuRI, IntAct, SPIKE; PMID 16189514, 32296183]; EXOSC2 [HPRD, SPIKE; PMID 15231747, 17145710]; H2BC3 [BioGRID, HINT; PMID 28552346, 33710666]; MAD1L1 [HuRI, IntAct; PMID 25416956, 31515488, 32296183]; NBN [HINT, Wang; PMID 23115235, 26869104]; PNMA2 [HuRI, IntAct; PMID 21516116, 25416956, 32296183]; [this gene product] [HINT, HuRI, IntAct; PMID 11322894, 22266820, 22589545, 22980979, 26903517, 28525740, 32296183]; SEPTIN3 [HuRI, IntAct; PMID 25416956, 31515488, 32296183]; TMEM79 [HuRI, IntAct; PMID 25416956, 31515488, 32296183]; UBE2D2 [HuRI, IntAct, SPIKE; PMID 19690564, 32296183]; UBE2D3 [BioGRID, HINT; PMID 23233665, 18948756, 22373579, 28244869]; UBE2E1 [HPRD, Lit-BM-17, SPIKE; PMID 11322894, 20023648]; UBE2E2 [HPRD, Lit-BM-17, SPIKE; PMID 11322894, 20023648, 21911360]; UBE2E3 [HPRD, Lit-BM-17, SPIKE; PMID 11322894, 16713569]; WASL [HuRI, IntAct; PMID 21516116, 25416956, 31515488, 32296183]

Intercellular roles and location: intracellular

Target: RNF8
Identifier: O76064
Protein name: E3 ubiquitin-protein ligase RNF8